MNXR173558: acyl-phosphate:D-mannose phosphotransferase

Reaction: alpha-D-mannopyranose (MNXM1364106) + an acyl phosphate (MNXM1999) = alpha-D-mannose 6-phosphate (MNXM1364108) + Carboxylic acid (MNXM739620)
Not balanced or not checked.
Compounds:
- alpha-D-mannopyranose (MNXM1364106; chebi:28729), C6H12O6, charge 0, SMILES OC[C@H]1O[C@H](O)[C@@H](O)[C@@H](O)[C@@H]1O
- an acyl phosphate (MNXM1999; chebi:59918), CO5P*, charge -2, SMILES [*]C(=O)OP(=O)([O-])[O-]
- alpha-D-mannose 6-phosphate (MNXM1364108; chebi:60332), C6H11O9P, charge -2, SMILES O=P([O-])([O-])OC[C@H]1O[C@H](O)[C@@H](O)[C@@H](O)[C@@H]1O
- Carboxylic acid (MNXM739620; seedM:cpd00049), CHO2*, charge 0, SMILES [*]C(=O)O[H]
EC numbers: 2.7.1.61 (acyl-phosphate--hexose phosphotransferase)

The same reaction in each source database:
- ModelSEED rxn15731 (acyl-phosphate:D-mannose phosphotransferase; R08405): Acyl phosphate + alpha-D-Mannose = Carboxylic acid + H+ + D-mannose-6-phosphate
